Acaca (acetyl-Coenzyme A carboxylase alpha)
Mus musculus, PhosphoSitePlus regulatory sites

Protein type: Carbohydrate Metabolism - propanoate; Carbohydrate Metabolism - pyruvate; EC 6.3.4.14; EC 6.4.1.2; Ligase; Lipid Metabolism - fatty acid biosynthesis
UniProt: Q5SWU9

Modified sites with a known effect (1):
- S79 phosphorylation: FHMRSSMsGLHLVKQ | function: enzymatic activity, inhibited | process: carcinogenesis, induced; autophagy, induced; apoptosis, inhibited; autophagy, inhibited | note: induces mitophagy | PMID 25050742; 33779513; 34425110; 34588305; 35483524; 37184335
